MNXR116290: Acyl-homoserine-lactone acylase

Reaction: 3-oxooctanoic acid + L-homoserine lactone = H(+) + N-(3-Oxooctanoyl)homoserine lactone + H2O
Mass and charge balanced.
EC numbers: 3.5.1.97 (acyl-homoserine-lactone acylase)

The same reaction in each source database:
- MetaCyc RXN-10046 (Acyl-homoserine-lactone acylase): AAI-1 + H2O => L-homoserine lactone + 3-oxooctanoate
- ModelSEED rxn20826 (Acyl-homoserine-lactone acylase; RXN-10046.c): H2O + OOHL = 2-Aminobutan-4-olide + 3-oxooctanoate
- ModelSEED rxn46454 (Acyl-homoserine-lactone acylase): H2O + OOHL = L-Homoserine lactone + 3-oxooctanoate
